hsa-miR-6795-5p
Mus musculus, miRTarBase

Content: experimentally tested microRNA to target interactions; genes are those of the organism named

Weak evidence from HITS-CLIP聽, PMID 24038734 (1):
Ago2
